MNXR154070: Efflux of 5-hydroxy-fluvastatin into bile for excretion into faeces

Reaction: H(+) [side 1] + ADP [side 1] + 5-hydroxy-fluvastatin [side 2] + phosphate [side 1] = ATP [side 1] + 5-hydroxy-fluvastatin [side 1] + H2O [side 1]
Mass and charge balanced. Transport between compartments.

The same reaction in each source database:
- BiGG 5OHFVSteb (Efflux of 5-hydroxy-fluvastatin into bile for excretion into faeces): ADP C10H12N5O10P2 [cytosol] + H+ [cytosol] + Phosphate [cytosol] + 5-hydroxy-fluvastatin [extracellular] = ATP C10H12N5O13P3 [cytosol] + H2O H2O [cytosol] + 5-hydroxy-fluvastatin [cytosol]
